CDP-diacylglycerol biosynthesis IV

Organisms with evidence: Arabidopsis thaliana
Source: PlantCyc 17.0

Identifier: PWYQT-4482
Pathway class: Pathways
References: PMID 22303259

Reactions in order:
1. sn-glycerol 3-phosphate + an oleoyl-[acp] => ACP + 1-oleoyl-sn-glycerol 3-phosphate (EC 2.3.1.15; RXNQT-4391)
   enzyme: glycerol-3-phosphate O-oleoyltransferase [Arabidopsis thaliana], encoded by ATS1 (AT1G32200); located in chloroplast stroma
2. 1-oleoyl-sn-glycerol 3-phosphate + a palmitoyl-[acp] => ACP + 1-18:1-2-16:0-phosphatidate (EC 2.3.1.51; RXNQT-4388)
   enzyme: oleoyl-lysophosphatidate acyltransferase [Arabidopsis thaliana], encoded by ATS2 (AT4G30580)
3. CTP + 1-18:1-2-16:0-phosphatidate + H+ => CDP-1-18:1(9Z)-2-16:0-glycerol + pyrophosphate (EC 2.7.7.41; RXNQT-4389)
   enzyme: 1-oleoyl-2-palmitoyl-phosphatidate cytidylyltransferase [Arabidopsis thaliana], encoded by CDS5 (AT3G60620); located in plastid membrane, plastid
   enzyme: 1-oleoyl-2-palmitoyl-l phosphatidate cytidylyltransferase [Arabidopsis thaliana], encoded by CDS4 (AT2G45150); located in plastid membrane, plastid
4. CDP-1-18:1(9Z)-2-16:0-glycerol + sn-glycerol 3-phosphate => CMP + H+ + phosphatidylglycerolphosphate (1-oleoyl, 2-palmitoyl) (EC 2.7.8.5; RXNQT-4392)
   enzyme: CDP-1-oleoyl-2-palmitoyl-glycerol glycerol-3-phosphate 3-phosphatidyltransferase [Arabidopsis thaliana], encoded by AT2G39290; located in chloroplast, mitochondrion; evidence: PMID 12609031, 11741606, 12068104, 12514242. Note: The enzyme activity of pgs1 encoded phosphatidylglycerolphosphate synthase in Arabidopsis was demonstrated by expression and assay in E.coli. Two additional isoforms of phosphatidylglycerolphosphate synthase exist in Arabidopsis based on a sequence blast (At3g55030 and At4g04870). These two isoforms may be responsible for the biosynthesis of phosphatidylglycerol in mitochondria and the endoplasmic reticulum. In plant cells, phosphatidylglycerolphosphate synthase (PGPS) is located in mitochondria, plastids, and ER. Two PGPS have been characterized from Arabidopsis, PGPS1 and PGPS2. PGPS1 is dual-targeted to mitochondria and plastids, whereas PGPS2 is mainly found in the microsome fraction. Nonetheless, the two isozymes have similar properties. Both have a pH optimum of 8.5, a requirement for divalent cation, and very similar Kms for substrates in the micromolar range. Triton X-100 stimulates enzyme activity for both isozymes. The two isozymes are more active with CDP-dipalmitoylglycerol than with CDP-dioleoylglycerol. A study of the PGPS1 gene mutant, pgp1, indicates that the chloroplast- and mitocondion-targeted PGPS1 is indispensable for providing phosphatidylglycerol for chloroplasts, but is redundant for mitochondria. The authors concluded that phosphatidylglycerol, a precursor of cardiolipin, could be imported from ER to mitochondria.

Genes (5): ATS1, ATS2, CDS5, CDS4, AT2G39290
